MNXR202154: reaction in the MetaNetX namespace

Reaction: reduced [NADPH--hemoprotein reductase] + (3S)-3-[2-methyl-3-(3-methylbut-2-en-1-yl)oxiran-2-yl]-4-methylidenecyclohexan-1-one + O2 = oxidized [NADPH--hemoprotein reductase] + 5-dehydro-6-demethoxyfumagillol + H2O
Not balanced or not checked.
Compounds:
- reduced [NADPH--hemoprotein reductase] (MNXM1090405; rheaG:11964)
- (3S)-3-[2-methyl-3-(3-methylbut-2-en-1-yl)oxiran-2-yl]-4-methylidenecyclohexan-1-one (MNXM1378108; chebi:193168), C15H22O2, charge 0, SMILES C=C1CCC(=O)C[C@@H]1C1(C)OC1CC=C(C)C
- O2 (MNXM735438; chebi:15379), O2, charge 0, SMILES O=O
- oxidized [NADPH--hemoprotein reductase] (MNXM1090406; rheaG:11965)
- 5-dehydro-6-demethoxyfumagillol (MNXM1378287; chebi:193517), C15H22O3, charge 0, SMILES CC(C)=CC[C@H]1O[C@]1(C)[C@H]1CC(=O)CC[C@]12CO2
- H2O (WATER; mnx:WATER), H2O, charge 0, SMILES [H]O[H]

The same reaction in each source database:
- Rhea 74703: (3S)-3-[2-methyl-3-(3-methylbut-2-en-1-yl)oxiran-2-yl]-4-methylidenecyclohexan-1-one + reduced [NADPH--hemoprotein reductase] + O2 = 5-dehydro-6-demethoxyfumagillol + oxidized [NADPH--hemoprotein reductase] + H2O + H(+)
